Causal activity model. Organism: Mus musculus.

1. activity of Mcrip1 [mutant phenotype: PMID 31240265]
   is causally upstream of or within step 2 (gene expression) [mutant phenotype: PMID 31240265]
2. gene expression
   occurs in: pulmonary alveolar epithelial cell [PMID 31240265]
3. activity of Mcrip1 [mutant phenotype: PMID 31240265]
   is causally upstream of or within step 4 (negative regulation of gene expression, epigenetic) [mutant phenotype: PMID 31240265]
4. negative regulation of gene expression, epigenetic
   occurs in: pulmonary alveolar epithelial cell [PMID 31240265]
5. activity of Mcrip1 [mutant phenotype: PMID 31240265]
   is causally upstream of or within step 6 (regulation of protein binding) [mutant phenotype: PMID 31240265]
6. regulation of protein binding
   occurs in: lung [PMID 31240265]

Gene products: Mcrip1

Model: Mcrip1 mouse PMID:31240265